Automatic matches of the figure's words to Homo sapiens gene names (unchecked): CGAS, ATP8A2, MTG1, NFKB1, IRF3, IFNA1, RELA, SYT1, GORASP1, WNK1, IFIT3, TNFRSF1A, ARHGEF5, SQSTM1, STIP1, H3P7, IGF1, KITLG, STAT5A, STING1, POLE3, RPL29P31, H3P11

Caption: ASFV inhibits the cGAS-STING pathway by utilizing different viral proteins to target various signaling proteins. The viral proteins targeting cGAS-STING signaling proteins are shaded with different colors
Paper: How Does African Swine Fever Virus Evade the cGAS-STING Pathway?. Can Lin, et al. Pathogens. 2024 Nov;13(11). PMC11597325, F1
Pathway figure: ASFV inhibits the cGAS-STING pathway by utilizing different viral proteins to target various signaling proteins
